AOC3 (Homo sapiens): relations recorded in Comparative Toxicogenomics Database
This database curates links between chemicals and genes. Its gene-to-gene pairs are inferred by rule, often only because both genes are linked to the same chemical, so the cited papers may not show a direct effect.

AOC3 catalyses a step that precedes the step catalysed by GPX1 [PMID 5549561, 8204670, 8428933, 8920635, 15184668, 16081681 and 1 more]; GPX2 [PMID 2051998, 3111885, 4156831, 7040832, 8255365, 8428933 and 22 more]; GSTP1 [PMID 15231573, 16081681]; GSTZ1 [PMID 1846734, 16081681]; MPO [PMID 16081681, 34085520]; RHCG [PMID 16081681, 16928804, 20462967]; SOD1 [PMID 16081681, 19243126]; SOD2 [PMID 16081681, 22429591].
AOC3 changes the state of AKT1 [PMID 16081681, 30296409]; ALB [PMID 16081681, 23246481]; AMY1A [PMID 16081681, 32714076]; APP [PMID 16081681, 22906069, 25211009]; AS3MT [PMID 16081681, 27721063]; ATM [PMID 16081681, 30296409]; ATP7A [PMID 16081681, 21242307]; ATP7B [PMID 16081681, 21242307]; BECN1 [PMID 16081681, 20525898]; BID [PMID 15799720, 16081681, 16157298, 16647178, 21431366]; BRD4 [PMID 16081681, 24759736]; CASP3 [PMID 9989825, 10936186, 12672908, 14505808, 14753751, 15242773 and 34 more]; CASP7 [PMID 16081681, 34077701]; CASP9 [PMID 12626342, 15876423, 16081681, 20878536, 25005833, 25108166 and 3 more]; CAV1 [PMID 16081681, 21705337, 25512378]; CAVIN1 [PMID 16081681, 21705337]; CCL2 [PMID 16081681, 18303122, 26766292, 33491125]; CCL21 [PMID 16081681, 33491125]; CCL25 [PMID 16081681, 33491125]; CCL26 [PMID 16081681, 33491125]; CCL5 [PMID 16081681, 21963154]; CD59 [PMID 12361925, 16081681, 17045307]; CDH1 [PMID 16081681, 18791180]; CDH5 [PMID 16081681, 24211779]; CDKN1A [PMID 16081681, 29486183].
AOC3 changes the state of CEBPB [PMID 9378980, 16081681]; CLU [PMID 16081681, 21242307]; CTNNB1 [PMID 16081681, 24211779]; CXCL1 [PMID 16081681, 33491125]; CXCL5 [PMID 16081681, 33491125]; CXCL6 [PMID 16081681, 33491125]; CXCL8 [PMID 8969274, 15337792, 16081681, 19706323, 20302854, 20457211 and 3 more]; CYCS [PMID 16081681, 20525898]; DKK4 [PMID 16081681, 33491125]; EDN1 [PMID 14623829, 16081681, 20021702]; EIF4E [PMID 9545260, 16081681]; EIF4EBP1 [PMID 9545260, 16081681]; FGF2 [PMID 8849686, 16081681]; FGFR1 [PMID 8849686, 16081681]; FN1 [PMID 15086456, 16081681]; HMGB1 [PMID 16081681, 17513788]; HMOX1 [PMID 16081681, 21552291]; HPRT1 [PMID 7508562, 16081681, 22539617]; HSPA1A [PMID 16081681, 17513788]; ICAM1 [PMID 16081681, 28214884]; IKBKG [PMID 16081681, 30296409]; IL18 [PMID 16081681, 18951874]; IL1B [PMID 16081681, 29274434]; IL1R1 [PMID 16081681, 16354686]; IL22 [PMID 16081681, 33491125].
AOC3 changes the state of IL6 [PMID 9378980, 10022265, 16081681, 19457452, 19706323, 24759736 and 4 more]; IL6ST [PMID 16081681, 33491125]; KEAP1 [PMID 16081681, 25742418]; LHB [PMID 16081681, 33491125]; MAP2K7 [PMID 16081681, 28939911]; MAP3K5 [PMID 16081681, 28939911]; MDM2 [PMID 16081681, 21552291]; MIF [PMID 16081681, 33491125]; MMP2 [PMID 15531749, 16081681]; MMP9 [PMID 15531749, 16081681]; MTOR [PMID 16081681, 30296409]; MYD88 [PMID 16081681, 16354686]; NFE2L2 [PMID 16081681, 24866057, 29486183]; NFKB1 [PMID 9378980, 9973483, 10022265, 11961005, 16081681]; NFKBIA [PMID 16081681, 21347231]; NOS3 [PMID 16081681, 19105596]; NOTCH1 [PMID 16081681, 25108166]; PARP1 [PMID 14505808, 15228596, 15876423, 16081681, 18977016, 19557877 and 12 more]; PIK3C3 [PMID 16081681, 20525898]; PTK2 [PMID 11181820, 11329530, 12177198, 12472888, 12642403, 14505808 and 49 more]; RELA [PMID 9378980, 9973483, 10022265, 11961005, 16081681, 24759736]; SELE [PMID 16081681, 28214884]; SIRT1 [PMID 16081681, 25512378]; SOD1 [PMID 15096637, 15620721, 16081681, 31162603]; SP1 [PMID 16081681, 19105596].
AOC3 changes the state of SPP1 [PMID 16081681, 33491125]; SREBF2 [PMID 16081681, 18032389]; TNF [PMID 7539275, 11726202, 16081681, 19926933, 23691207, 26766292 and 1 more]; TNFRSF1A [PMID 15550384, 16081681, 33491125]; TNFSF13B [PMID 16081681, 33491125]; TP53 [PMID 15242773, 16081681, 21552291]; TRAF6 [PMID 16081681, 16354686]; VCAM1 [PMID 16081681, 28214884]; VDAC1 [PMID 16081681, 20937774, 28343033]; VDAC2 [PMID 16081681, 29229420]; VEGFA [PMID 16081681, 19910455]; XBP1 [PMID 16081681, 23885834].
AOC3 controls consumption of Allylamine [PMID 11543647]; formaldehyde [PMID 15128865]; menadione [PMID 16081681].
AOC3 controls production of ammonia [PMID 9653080, 16081681, 17400359, 19588076]; hydrogen peroxide [PMID 2051998, 3111885, 4156831, 7040832, 8255365, 8920635 and 19 more].
AOC3 has its expression controlled by INS [PMID 28628672].
AOC3 is affected by 3-isobutyl-1-methyl-7H-xanthine [PMID 28628672]; Arsenic Trioxide [PMID 25258189]; BKM120 [PMID 36139627]; Bisphenol B [PMID 34186270]; Copper [PMID 20971185]; Vanadium [PMID 19000753]; acrylamide [PMID 32763439]; aflatoxin B1 [PMID 30157460]; aristolochic acid A [PMID 33212167]; benzo[a]pyrene [PMID 26238291, 27901495]; bisphenol A [PMID 25181051, 27685785, 30816183, 30903817, 32528016, 34186270 and 1 more]; bisphenol F [PMID 34186270]; calcitriol [PMID 26485663]; cisplatin [PMID 27392435]; copper(II) sulfate [PMID 19549813]; coumarin [PMID 35688186]; cyclosporin A [PMID 25562108]; dexamethasone [PMID 25047013, 28628672]; doxorubicin [PMID 29803840]; formaldehyde [PMID 23649840]; indometacin [PMID 28628672]; iron dichloride [PMID 35984750]; lipid [PMID 24065615]; methotrexate [PMID 24065615]; methyl methanesulfonate [PMID 23649840].
AOC3 is affected by nickel atom [PMID 25583101]; ochratoxin A [PMID 22124623]; ozone [PMID 35430440]; propanal [PMID 26079696]; quercetin [PMID 15309432, 21632981]; semicarbazide [PMID 10406932, 11543647]; silicon dioxide [PMID 23806026, 25351596]; sotorasib [PMID 36139627]; trametinib [PMID 36139627]; versicolorin A [PMID 32106047].